A KEGG ortholog group

Functional classification:
* KEGG Orthology (KO) > Not Included in Pathway or Brite > Unclassified: genetic information processing > Viral proteins

This ortholog is Listeria phage tRNA amidotransferase.
KEGG ortholog K27930
